# inosine:phosphate alpha-D-ribosyltransferase
KEGG reaction R01863

Equation:
Inosine + Orthophosphate <=> Hypoxanthine + alpha-D-Ribose 1-phosphate

Compounds:
Orthophosphate (C00009, H3PO4)
Hypoxanthine (C00262, C5H4N4O)
Inosine (C00294, C10H12N4O5)
alpha-D-Ribose 1-phosphate (C00620, C5H11O8P)

Substrate-product pairs:
Hypoxanthine / Inosine (RC00063)

Pathways:
Purine metabolism (map00230)
Metabolic pathways (map01100)
Nucleotide metabolism (map01232)

Modules:
Adenine ribonucleotide degradation, AMP => Urate (M00958)

Enzymes:
purine-nucleoside phosphorylase (EC 2.4.2.1)
guanosine phosphorylase (EC 2.4.2.15)

Orthologs:
purine-nucleoside phosphorylase (punA, PNP, K03783): human PNP; budding yeast PNP1; E. coli xapA
purine-nucleoside phosphorylase (deoD, K03784): E. coli deoD
purine-nucleoside/S-methyl-5'-thioadenosine phosphorylase / adenosine deaminase (LACC1, yfiH, K05810): human LACC1; E. coli yfiH
purine/pyrimidine-nucleoside phosphorylase (ppnP, K09913): E. coli ppnP

Cross-references:
RHEA: 27649
